Organism: Shewanella frigidimarina (strain NCIMB 400)

Member: Cyclic pyranopterin monophosphate synthase, gene moaC (Sfri_0083), UniProt Q089W9, EC 4.6.1.17
  (8S)-3',8-cyclo-7,8-dihydroguanosine 5'-triphosphate = cyclic pyranopterin phosphate + diphosphate [RHEA:49580]
  Function: Catalyzes the conversion of (8S)-3',8-cyclo-7,8-dihydroguanosine 5'-triphosphate to cyclic pyranopterin monophosphate (cPMP).
  Evidence for the pathway: by sequence model

Pathway: molybdopterin biosynthesis (cofactor biosynthesis) in Shewanella frigidimarina (strain NCIMB 400).
